# Linoleic acid metabolism
KEGG reference pathway map00591
Class: Metabolism > Lipid metabolism

## Reactions
  13(S)-HODE => 13-OxoODE. Reaction R07058: 13(S)-HODE + NAD+ <=> 13-OxoODE + NADH + H+ [EC 1.1.1.-].
  Phosphatidylcholine => Linoleate. Reaction R07064: Phosphatidylcholine + H2O <=> 1-Acyl-sn-glycero-3-phosphocholine + Linoleate [EC 3.1.1.4]. Catalysed by secretory phospholipase A2 (PLA2G, SPLA2, K01047); phospholipase A1/A2 (pldA, K01058); phospholipase B1, membrane-associated (PLB1, PLB, K14621); TAG lipase / steryl ester hydrolase / phospholipase A2 / LPA acyltransferase (TGL4, K14674); cytosolic phospholipase A2 (PLA2G4, CPLA2, K16342); calcium-independent phospholipase A2 (PLA2G6, IPLA2, K16343); HRAS-like suppressor 3 (PLA2G16, K16817). Genes: human PLA2G10BP, PLA2G2D, PLA2G2E, PLA2G2C, PLA2G3, PLA2G1B, PLA2G2A, PLA2G5, PLA2G2F, PLA2G12A, PLA2G10, PLA2G12B, PLB1, PLA2G4B, PLA2G4E, PLA2G4F, PLA2G4D, PLA2G4A, PLA2G4C, JMJD7-PLA2G4B, PLA2G6, PLAAT3, PLAAT2; budding yeast TGL4, TGL5; Arabidopsis PLA2-ALPHA, SDP1-LIKE, SDP1; E. coli pldA.
  Linoleate => (9Z,11E)-(13S)-13-Hydroperoxyoctadeca-9,11-dienoic acid. Reaction R03626: Linoleate + Oxygen <=> (9Z,11E)-(13S)-13-Hydroperoxyoctadeca-9,11-dienoic acid [EC 1.13.11.12, 1.13.11.33]. Catalysed by lipoxygenase (LOX2S, K00454); arachidonate 15-lipoxygenase (ALOX15, K00460). Genes: human ALOX15; Arabidopsis LOX3, LOX6, LOX4, LOX2.
  Reaction R03627: Linoleate <=> Rumenic acid [EC 5.2.1.5]. Enzyme: linoleate isomerase.
  Linoleate => (9Z,12Z)-(11S)-11-Hydroperoxyoctadeca-9,12-dienoic acid. Reaction R05718: Linoleate + Oxygen <=> (9Z,12Z)-(11S)-11-Hydroperoxyoctadeca-9,12-dienoic acid [EC 1.13.11.45]. Catalysed by linoleate 11-lipoxygenase (K21794).
  Linoleate => Crepenynate. Reaction R05740: Linoleate + 2 Ferrocytochrome b5 + Oxygen + 2 H+ <=> Crepenynate + 2 Ferricytochrome b5 + 2 H2O [EC 1.14.19.39]. Catalysed by acyl-lipid delta12-acetylenase (K08262).
  Linoleate => 9(10)-EpOME. Reaction R07055: Linoleate + Oxygen + NADPH + H+ <=> 9(10)-EpOME + NADP+ + H2O [EC 1.14.14.1, 1.14.14.-]. Catalysed by cytochrome P450 family 1 subfamily A2 (CYP1A2, K07409); cytochrome P450 family 2 subfamily C (CYP2C, K07413); cytochrome P450 family 2 subfamily E1 (CYP2E1, K07415); cytochrome P450 family 2 subfamily J (CYP2J, K07418); cytochrome P450 family 3 subfamily A (CYP3A, K07424); cytochrome P450 family 3 subfamily A4 (CYP3A4, K17689); cytochrome P450 family 2 subfamily C8 (CYP2C8, K17718); cytochrome P450 family 2 subfamily C9 (CYP2C9, K17719); cytochrome P450 family 2 subfamily C19 (CYP2C19, K17721). Genes: human CYP1A2, CYP2C19, CYP2C8, CYP2C9, CYP2C18, CYP2E1, CYP2J2, CYP3A7, CYP3A4, CYP3A5, CYP3A43.
  9(10)-EpOME => 9,10-DHOME. Reaction R07122: 9(10)-EpOME + H2O <=> 9,10-DHOME [EC 3.3.2.-].
  Linoleate => 12(13)-EpOME. Reaction R07056: Linoleate + Oxygen + NADPH + H+ <=> 12(13)-EpOME + NADP+ + H2O [EC 1.14.14.1, 1.14.14.-]. Catalysed by cytochrome P450 family 1 subfamily A2 (CYP1A2, K07409); cytochrome P450 family 2 subfamily C (CYP2C, K07413); cytochrome P450 family 2 subfamily E1 (CYP2E1, K07415); cytochrome P450 family 2 subfamily J (CYP2J, K07418); cytochrome P450 family 3 subfamily A (CYP3A, K07424); cytochrome P450 family 3 subfamily A4 (CYP3A4, K17689); cytochrome P450 family 2 subfamily C8 (CYP2C8, K17718); cytochrome P450 family 2 subfamily C9 (CYP2C9, K17719); cytochrome P450 family 2 subfamily C19 (CYP2C19, K17721). Genes: human CYP1A2, CYP2C19, CYP2C8, CYP2C9, CYP2C18, CYP2E1, CYP2J2, CYP3A7, CYP3A4, CYP3A5, CYP3A43.
  12(13)-EpOME => 12,13-DHOME. Reaction R07121: 12(13)-EpOME + H2O <=> 12,13-DHOME [EC 3.3.2.-].
  Linoleate => 9(S)-HPODE. Reaction R07057: Linoleate + Oxygen <=> 9(S)-HPODE [EC 1.13.11.58]. Catalysed by linoleate 9S-lipoxygenase (LOX1_5, K15718). Genes: Arabidopsis LOX1, LOX5.
  Linoleate => 8(R)-HPODE. Reaction R07061: Linoleate + Oxygen <=> 8(R)-HPODE [EC 1.13.11.60]. Catalysed by linoleate 8R-lipoxygenase / 9,12-octadecadienoate 8-hydroperoxide 8R-isomerase (PPOA, K17863); linoleate 8R-lipoxygenase / 9,12-octadecadienoate 8-hydroperoxide 8S-isomerase (LDS, K17864).
  Reaction R07062: 8(R)-HPODE <=> (7S,8S)-DiHODE [EC 5.4.4.6]. Catalysed by linoleate 8R-lipoxygenase / 9,12-octadecadienoate 8-hydroperoxide 8S-isomerase (LDS, K17864).
  Reaction R09905: 8(R)-HPODE <=> 5S,8R-DiHODE [EC 5.4.4.5]. Catalysed by linoleate 8R-lipoxygenase / 9,12-octadecadienoate 8-hydroperoxide 8R-isomerase (PPOA, K17863).
  Linoleate => (6Z,9Z,12Z)-Octadecatrienoic acid. Reaction R07063: Linoleate + 2 Reduced ferredoxin + Oxygen + 2 H+ <=> (6Z,9Z,12Z)-Octadecatrienoic acid + 2 Oxidized ferredoxin + 2 H2O [EC 1.14.19.46]. Catalysed by sn-1 linoleoyl-lipid 6-desaturase (desD, K00508).
  Linoleate => (8E,10R,12Z)-10-Hydroperoxy-8,12-octadecadienoate. Reaction R09811: Linoleate + Oxygen <=> (8E,10R,12Z)-10-Hydroperoxy-8,12-octadecadienoate [EC 1.13.11.62]. Catalysed by linoleate 10R-lipoxygenase (PPOC, K17862).
  Reaction R13321: (9Z,11E)-(13S)-13-Hydroperoxyoctadeca-9,11-dienoic acid <=> (9Z,11E)-12-[(1E)-Hex-1-en-1-yloxy]dodeca-9,11-dienoic acid + H2O [EC 4.2.1.183]. Catalysed by etheroleic acid synthase (DES, K27599); etheroleic acid synthase (CYP74M3, K27600).

## Other compounds on the map
  Arachidonate (C00219)
  Dihomo-gamma-linolenate (C03242)
  9-OxoODE (C14766)
  9(S)-HODE (C14767)
  12,13-Epoxy-9-hydroxy-10-octadecenoate (C14832)
  9,12,13-TriHOME (C14833)
  9,10-Epoxy-13-hydroxy-11-octadecenoate (C14834)
  9,10,13-TriHOME (C14835)
  9,10-12,13-Diepoxyoctadecanoate (C14836)
  9,10-Dihydroxy-12,13-epoxyoctadecanoate (C14837)
  (9Z,11E)-12-[(1E)-Hex-1-en-1-yloxy]dodeca-9,11-dienoic acid (C22918)

## Related pathways
  Arachidonic acid metabolism (map00590)

## Cross-references
  GO: 0043651

## References
  Nowak G et al. Linoleic acid epoxide promotes the maintenance of mitochondrial function and active Na+ transport following hypoxia. Toxicol Lett 147:161-75 (2004) doi:10.1016/j.toxlet.2003.11.002
  Shureiqi I et al. The 15-lipoxygenase-1 product 13-S-hydroxyoctadecadienoic acid down-regulates PPAR-delta to induce apoptosis in colorectal cancer cells. Proc Natl Acad Sci U S A 100:9968-73 (2003) doi:10.1073/pnas.1631086100
  Spiteller G. Do changes in the cell membrane structure induce the generation of lipid peroxidation products which serve as first signalling molecules in cell to cell communication? Prostaglandins Leukot Essent Fatty Acids 67:151-62 (2002) doi:10.1054/plef.2002.0413
  Jude AR et al. 13-hydroxy- and 13-oxooctadecadienoic acids: novel substrates for human UDP-glucuronosyltransferases. Drug Metab Dispos 29:652-5 (2001)
  Su C et al. A protein radical and ferryl intermediates are generated by linoleate diol synthase, a ferric hemeprotein with dioxygenase and hydroperoxide isomerase activities. J Biol Chem 273:20744-51 (1998) PMID:9694817
  Brodowsky ID et al. A linoleic acid (8R)-dioxygenase and hydroperoxide isomerase of the fungus Gaeumannomyces graminis. Biosynthesis of (8R)-hydroxylinoleic acid and (7S,8S)-dihydroxylinoleic acid from (8R)-hydroperoxylinoleic acid. J Biol Chem 267:14738-45 (1992) PMID:1634517
  Hamberg M and Hamberg G. Peroxygenase-Catalyzed Fatty Acid Epoxidation in Cereal Seeds (Sequential Oxidation of Linoleic Acid into 9(S),12(S),13(S)-Trihydroxy-10(E)-Octadecenoic Acid). Plant Physiol 110:807-815 (1996) doi:10.1104/pp.110.3.807
  Moghaddam M et al. Novel metabolic pathways for linoleic and arachidonic acid metabolism. Biochim Biophys Acta 1290:327-39 (1996) PMID:8765137
  PubMed ids linked to this entry: 11302930, 12226220, 12324235, 12909723, 14757320, 1634517, 9694817, 8765137
